A compound

[Properties]
* Formula: C31H34O12
* Exact mass: 598.2050
* Mol weight: 598.59

[Reactions]
* 8-D-Olivosyl-landomycin <=> this compound (R09348)
* this compound <=> Landomycin E (R09349)

[Pathways]
* Biosynthesis of type II polyketide products (map01057)
* Biosynthesis of secondary metabolites (map01110)

[Classification]
* Lipids > PK  Polyketides > PK08 Angucyclines
* Glycosides > O-glycosides > Anthraquinone glycosides

Name of this compound: Landomycin D
KEGG compound C18684

[Cross-references]
* PubChem: 124489358
* ChEBI: 70060
